EC 3.4.22.49: separase (BRENDA) (part 3 of 3)
Reaction: all bonds known to be hydrolysed by this endopeptidase have arginine in P1 and an acidic residue in P4. P6 is often occupied by an acidic residue or by an hydroxy-amino-acid residue, the phosphorylation of which enhances cleavage

Yim, H.; Erikson, R.L. Cell division cycle 6, a mitotic substrate of polo-like kinase 1, regulates chromosomal segregation mediated by cyclin-dependent kinase 1 and separase (2010), Proc. Natl. Acad. Sci. USA, 107, 19742-19747.
Organisms: Homo sapiens
Natural substrates and products: cohesin + H2O -> ?; Rad 21 + H2O -> ?
Activators (+): cell division cycle 6 (Cdc6, a mitotic substrate of polo-like kinase. Cleavage of chesin/Rad21 is much greater in wild-type Cdc6 expressing cells than in GFP and Cdc6-T37V mutant expressing cells)
Function: metabolism (Plk1-mediated phosphorylation of Cdc6 on residue T37 promotes the interaction of Cdc6 and Cdk1, leading to the attenuation of Cdk1 activity, release of separase, and subsequent anaphase progression); cells expressing wild-type Cdc6 display lower Cdk1 activity and higher separase activity than cells expressing Cdc6 mutant T37V; physiological function (chromosomal segregation is mediated by cyclin-dependent kinase 1 and separase, which is regulated by cell division cycle 6, Cdc6, a mitotic substrate of polo-like kinase 1. The phosphorylation of Cdc6 by Plk1 regulates the activity of separase through the association with Cdk1)
Source tissue: HeLa cell

Bacac, M.; Fusco, C.; Planche, A.; Santodomingo, J.; Demaurex, N.; Leemann-Zakaryan, R.; Provero, P.; Stamenkovic, I. Securin and separase modulate membrane traffic by affecting endosomal acidification (2011), Traffic, 12, 615-626.
Organisms: Homo sapiens
Function: malfunction (cells depleted of securin or separase display defective acidification of early endosomes and increased membrane recruitment of vacuolar ATPase complexes, mimicking the effect of the specific V-ATPase inhibitor Bafilomycin A1. Securin and separase depletion causes trans-Golgi network and endosome swelling independent of cell cycle. Endosome-mediated receptor degradation and recycling are also significantly impaired by securin and separase depletion, although not receptor internalization or Rab5 activity and autophagy); physiological function (functional role of securin and separase in the modulation of membrane traffic and protein secretion implicating regulation of V-ATPase assembly and function. Separase activity is controlled by securin, i.e. pituitary tumor transforming gene 1, PTTG1, a member of a divergent class of anaphase inhibitors whose proteosomal degradation by the anaphase promoting complex, APC, is required to release separase and allow its activation)
Localisation: cytoplasm (separase is abundantly expressed within the cytoplasm of a broad range of human tumor cell lines, including MDA-MB-231 breast carcinoma cells); membrane
Source tissue: HEK-293T cell; HeLa cell; Hep-G2 cell; MDA-MB-231 cell

Matsuo, K.; Ohsumi, K.; Iwabuchi, M.; Kawamata, T.; Ono, Y.; Takahashi, M. Kendrin is a novel substrate for separase involved in the licensing of centriole duplication (2012), Curr. Biol., 22, 915-921.
Organisms: Homo sapiens
Protein: ESPL1 (Q14674)
Natural substrates and products: kendrin + H2O -> ? (kendrin, also named pericentrin and specifically cleaved at a consensus site (R2231), is a crucial substrate for separase at the centrosome, protecting the engaged centrioles from premature disengagement and thereby blocking reduplication until the cell passes through mitosis)
Localisation: centrosome
Source tissue: HeLa cell

Shindo, N.; Kumada, K.; Hirota, T. Separase sensor reveals dual roles for separase coordinating cohesin cleavage and cdk1 inhibition (2012), Dev. Cell, 23, 112-123.
Organisms: Mus musculus
Protein: Espl1 (P60330)
Natural substrates and products: cohesin + H2O -> ? (chromatin-bound cohesion is the preferential substrate); Scc1 + H2O -> ?
Inhibitors (-): cyclin B1; sercurin (securin persistently binds and inhibits separase during much of metaphase)
Function: physiological function (binding between separase and cyclin B1 is required for the anaphase movement of unpaired sister chromatids. Separase promotes the reversal of Cdk1-mediated phosphorylation on chromosomes at anaphase onset)
Localisation: chromosome
Post-translational modification: phosphoprotein
Variants: S1121A (nonphosphorylatable mutant)
Cloning: expressed in HeLa cells

Yaakov, G.; Thorn, K.; Morgan, D.O. Separase biosensor reveals that cohesin cleavage timing depends on phosphatase PP2A(Cdc55) regulation (2012), Dev. Cell, 23, 124-136.
Organisms: Saccharomyces cerevisiae
Protein: ESP1 (Q03018)
Natural substrates and products: cohesin + H2O -> ? (cohesin Is cleaved with similar kinetics and timing near the centromere and telomere. Separase inhibition of PP2ACdc55 is necessary for robust cleavage of cohesin); Scc1 + H2O -> ?
Function: physiological function (separase acts directly on Scc1 and also indirectly, through inhibition of PP2ACdc55, to stimulate cohesin cleavage, providing a feedforward loop that may contribute to a robust and timely anaphase. PP2A activity is inhibited by separase during anaphase, triggering activation of the Cdc14 mitotic phosphatase)

Hellmuth, S.; Poehlmann, C.; Brown, A.; Boettger, F.; Sprinzl, M.; Stemmann, O. Positive and negative regulation of vertebrate separase by cdk1-cyclin b1 may explain why securin is dispensable (2015), J. Biol. Chem., 290, 8002-8010.
Organisms: Homo sapiens
Protein: ESPL1 (Q14674)
Natural substrates and products: cohesin + H2O -> ?; Scc1 + H2O -> ?
Inhibitors (-): cyclin-dependent kinase 1-cyclin B1 (Cdk1-cyclin B1 triggers precipitation of separase by phosphorylation but stabilizes it by inhibitory binding. Only separase that is first complexed by Cdk1-cyclin B1 can later be activated by cyclin B1 degradation); securin
Function: physiological function (the enzyme cleaves the Scc1/Rad21 subunit of cohesin, thereby triggering chromosome segregation)
Source tissue: HCT-116 cell
Post-translational modification: phosphoprotein (mitosis-specific phosphorylation of Ser-1126 decreases the solubility of separase by cyclin-dependent kinase 1-cyclin B1)
Variants: S1126A (the mutation prevents the conformational change of the enzyme caused by phosphorylation, thereby rendering separase resistant to precipitation in mitosis)
Cloning: expressed in HEK-293T cells

Han, X.; Poon, R.Y. Critical differences between isoforms of securin reveal mechanisms of separase regulation (2013), Mol. Cell. Biol., 33, 3400-3415.
Organisms: Saccharomyces cerevisiae
Protein: ESP1 (Q03018)
Natural substrates and products: cohesin + H2O -> ?; Rec8 + H2O -> ?; Scc1 + H2O -> ?
Activators (+): securing (the motif containing H134 in securing isoform PTTG1 has a strong affinity for separase and is involved in inhibiting it, while another domain(s) in isoform PTTG2 is involved in activating separase and has a weaker affinity for it. Isoform PTTG2 does not interact with separase)
Inhibitors (-): actin; cyclin B1; securing (the motif containing H134 in securing isoform PTTG1 has a strong affinity for separase and is involved in inhibiting it, while another domain(s) in isoform is involved in activating separase and has a weaker affinity for it. Isoform PTTG2 does not interact with separase)
Cloning: expressed in HeLa cells
Names used: Esp1

Agircan, F.G.; Schiebel, E. Sensors at centrosomes reveal determinants of local separase activity (2014), PLoS Genet., 10, e1004672.
Organisms: Homo sapiens
Protein: ESPL1 (Q14674)
Natural substrates and products: cohesin + H2O -> ?; kendrin + H2O -> ?; Scc1 + H2O -> ?
Inhibitors (-): Aki1; astrin; cyclin B
Localisation: centrosome
Source tissue: HeLa cell

Ho, K.L.; Ma, L.; Cheung, S.; Manhas, S.; Fang, N.; Wang, K.; Young, B.; Loewen, C.; Mayor, T.; Measday, V. A role for the budding yeast separase, Esp1, in Ty1 element retrotransposition (2015), PLoS Genet., 11, e1005109.
Organisms: Saccharomyces cerevisiae
Protein: ESP1 (Q03018)
Natural substrates and products: cohesin + H2O -> ?; the enzyme interacts with Ty1-IN and does not affect the processing of the TyA-TyB polypeptide
Inhibitors (-): securin
Function: physiological function (separase is required at the onset of anaphase to cleave cohesin and thereby enable sister chromatid separation. The enzyme also promotes release of the Cdc14 phosphatase from the nucleolus to enable mitotic exit. The enzyme serves two roles to mediate Ty1 transposition, one to remove cohesin and the second to target Ty1-IN to chromatin)
Subunits: x * 200000, GFP-tagged enzyme, SDS-PAGE
Molecular weight: 200000 Da (x * 200000, GFP-tagged enzyme, SDS-PAGE)
Names used: Esp1

Haass, W.; Stehle, M.; Nittka, S.; Giehl, M.; Schrotz-King, P.; Fabarius, A.; Hofmann, W.K.; Seifarth, W. The proteolytic activity of separase in BCR-ABL-positive cells is increased by imatinib (2012), PLoS ONE, 7, e42863.
Organisms: Homo sapiens
Protein: ESPL1 (Q14674)
Natural substrates and products: cohesin + H2O -> ?
Activators (+): cyclinB1; imatinib (activation of separase proteolytic activity occurs exclusively in BCR-ABL-positive cells during imatinib treatment (0.00025-0.01 mM for 24 h)); PP2A; securing
Function: physiological function (separase is required for the separation of sister-chromatides in mitotic anaphase, triggers centriole disengagement during centrosome duplication. In cancer, separase is frequently overexpressed, pointing to a functional role as an aneuploidy promoter associated with centrosomal amplification and genomic instability)
Expression: down-regulated (decreased separase protein levels are observed in BCR-ABL-positive and -negative cells treated with imatinib in a dose dependent manner)
Localisation: centrosome
Source tissue: fibroblast; HL-60 cell; K-562 cell; LAMA-84 cell; U-937 cell; urothelial cell; UROtsa cell
Post-translational modification: phosphoprotein (the enzyme is phosphorylated at serine residue 1126)

Zhang, N.; Pati, D. Biology and insights into the role of cohesin protease separase in human malignancies (2017), Biol. Rev. Camb. Philos. Soc., 92, 2070-2083 .
Organisms: Homo sapiens, Mus musculus
Protein: ESPL1 (Q14674) [Homo sapiens]; Espl1 (P60330) [Mus musculus]
Function: physiological function (the enzyme resolves sister chromatid cohesion during the metaphase-to-anaphase transition and plays a pivotal role in chromosomal segregation and cell division. In addition to its canonical role in the dissolution of chromosomal cohesin during metaphase to anaphase transition, separase is also implicated in centrosome cycle, membrane trafficking and DNA-damage repair) [Homo sapiens]; physiological function (the enzyme resolves sister chromatid cohesion during the metaphase-to-anaphase transition and plays a pivotal role in chromosomal segregation and cell division. Separase is oncogenic, and its overexpression is sufficient to induce mammary tumours in mice. Either acute or chronic overexpression of separase in mouse mammary glands leads to aneuploidy and tumorigenesis, and inhibition of separase enzymatic activity decreases the growth of human breast tumour xenografts in mice) [Mus musculus]
Localisation: chromosome (the spatial localization of separase varies with the progression of the cell cycle. In interphase cells, separase is localized in the cytoplasm, but during mitosis it accumulates in the nucleus and associates with chromosomes) [Homo sapiens]; cytoplasm (the spatial localization of separase varies with the progression of the cell cycle. In interphase cells, separase is localized in the cytoplasm, but during mitosis it accumulates in the nucleus and associates with chromosomes) [Homo sapiens]; nucleus (the spatial localization of separase varies with the progression of the cell cycle. In interphase cells, separase is localized in the cytoplasm, but during mitosis it accumulates in the nucleus and associates with chromosomes) [Homo sapiens]
Source tissue: bone cancer cell (overexpressed in numerous human cancers including breast, bone, brain, and prostate) [Homo sapiens]; brain cancer cell (overexpressed in numerous human cancers including breast, bone, brain, and prostate) [Homo sapiens]; breast cancer cell (overexpressed in numerous human cancers including breast, bone, brain, and prostate) [Homo sapiens]; prostate gland cancer cell (overexpressed in numerous human cancers including breast, bone, brain, and prostate) [Homo sapiens]
Names used: ESPL1 [Homo sapiens]

Luo, S.; Tong, L. Structural biology of the separase-securin complex with crucial roles in chromosome segregation (2018), Curr. Opin. Struct. Biol., 49, 114-122 .
Organisms: Caenorhabditis elegans, Saccharomyces cerevisiae, Thermochaetoides thermophila, Thermochaetoides thermophila DSM 1495
Protein: sep-1 (G5ED39) [Caenorhabditis elegans]; G0SHM3 [Thermochaetoides thermophila, Thermochaetoides thermophila DSM 1495]
Inhibitors (-): securin (inhibits separase by binding as a pseudo substrate) [Caenorhabditis elegans, Saccharomyces cerevisiae, Thermochaetoides thermophila]
Crystal structure: crystal structure of full-length separase in complex with securin [Saccharomyces cerevisiae, Caenorhabditis elegans]; crystal structures of the active protease segment of Chaetomium thermophilum separase in complex with a substrate-mimic inhibitor at up to 1.85 A resolution [Thermochaetoides thermophila]

Kumar, R. Separase Function beyond cohesion cleavage and an emerging oncogene (2017), J. Cell. Biochem., 118, 1283-1299 .
Organisms: Arabidopsis thaliana, Caenorhabditis elegans, Drosophila melanogaster, Picea abies, Saccharomyces cerevisiae, Schizosaccharomyces pombe, Schizosaccharomyces pombe ATCC 24843
Protein: ESP (A0A1P8B3N4) [Arabidopsis thaliana]; Sse (Q9VRN6) [Drosophila melanogaster]; separase (R4XPW1) [Picea abies]; ESP1 (Q03018) [Saccharomyces cerevisiae]; cut1 (P18296) [Schizosaccharomyces pombe, Schizosaccharomyces pombe ATCC 24843]
Function: physiological function (chiasmata resolution and segregation of homologous chromosome pair. Role in DNA repair. Assembly and elongation of spindle at mitotic anaphase. Spindle formation in meiosis. Karyokinesis (division of nucleus). Spindle midzone assembly. Apoptosis promotion. Cleavage of Slk19. Cdc14 activation and release of Cdc14 from nucleolus) [Saccharomyces cerevisiae]; physiological function (involved in proper positioning of the centrosomes during the first asymmetric mitotic division, in the development of egg shell and in membrane trafficking) [Caenorhabditis elegans]; physiological function (role in DNA repair. Involved in positioning of spindle pole body) [Schizosaccharomyces pombe]; physiological function (the enzyme is involved in cell expansion) [Picea abies]; physiological function (the enzyme is involved in establishment of cell polarity and cytokinesis, in microtubule polymerization and Kin7 activation) [Arabidopsis thaliana]; physiological function (the enzyme is involved in reorganization and dynamics in epithelial cells, in telomere capping and in inactivation of alternative conjunction at anaphase I onset) [Drosophila melanogaster]
Names used: AtESP [Arabidopsis thaliana]; Cut1 [Schizosaccharomyces pombe]; Esp1 [Saccharomyces cerevisiae]; sep-1 [Caenorhabditis elegans]; SSE [Drosophila melanogaster]

Cipressa, F.; Morciano, P.; Bosso, G.; Mannini, L.; Galati, A.; Raffa, G.D.; Cacchione, S.; Musio, A.; Cenci, G. A role for Separase in telomere protection (2016), Nat. Commun., 7, 10405 .
Organisms: Drosophila sp. (in: flies)
Function: malfunction (mutations in the Drosophila Separase encoding gene Sse lead not only to endoreduplication but also telomeric fusions, suggesting a role for Sse in telomere capping); physiological function (Separase plays an evolutionarily conserved role in telomere protection)
Localisation: separase binds terminin proteins and HP1, and that it is enriched at telomeres

Lin, Z.; Luo, X.; Yu, H. Structural basis of cohesin cleavage by separase (2016), Nature, 532, 131-134 .
Organisms: Thermochaetoides thermophila, Thermochaetoides thermophila DSM 1495
Protein: G0SHM3 [Thermochaetoides thermophila, Thermochaetoides thermophila DSM 1495]
Natural substrates and products: cohesin + H2O -> ? (the enzyme cleaves the kleisin subunit of cohesin and opens the cohesin ring to allow chromosome segregation) [Thermochaetoides thermophila, Thermochaetoides thermophila DSM 1495]
Substrates and products: cohesin + H2O -> ? [Thermochaetoides thermophila, Thermochaetoides thermophila DSM 1495]
Crystal structure: crystal structures of the separase protease domain from the thermophilic fungus Chaetomium thermophilum, alone or covalently bound to unphosphorylated and phosphorylated inhibitory peptides derived from a cohesin cleavage site [Thermochaetoides thermophila]
Cloning: expression in Escherichia coli strain BL21(DE3) [Thermochaetoides thermophila]

Winter, A.; Schmid, R.; Bayliss, R. Structural insights into separase architecture and substrate recognition through computational modelling of caspase-like and death domains (2015), PLoS Comput. Biol., 11, e1004548 .
Organisms: Arabidopsis thaliana, Caenorhabditis elegans, Homo sapiens, Saccharomyces cerevisiae, Saccharomyces cerevisiae ATCC 204508
Protein: ESP1 (Q5IBC5) [Arabidopsis thaliana]; sep-1 (G5ED39) [Caenorhabditis elegans]; ESPL1 (Q14674) [Homo sapiens]; ESP1 (Q03018) [Saccharomyces cerevisiae, Saccharomyces cerevisiae ATCC 204508]
Function: evolution (in-depth bioinformatical analysis of separase and generation of structural models of the two conserved domains that comprise the C-terminal region: a caspase-like domain and a putative death domain. This analysis provides insights into substrate recognition and identifies potential sites of protein-protein interactions. Both the death domain and caspase-like domain are well-conserved in separases, which suggests an evolutionary pressure to keep these two domains together, perhaps to enable separase activity and/or provide stability) [Arabidopsis thaliana, Saccharomyces cerevisiae, Caenorhabditis elegans]; evolution (in-depth bioinformatical analysis of separase and generation of structural models of the two conserved domains that comprise the C-terminal region: a caspase-like domain and a putative death domain. This analysis provides insights into substrate recognition and identifis potential sites of protein-protein interactions. Both the death domain and caspase-like domain are well-conserved in separases, which suggests an evolutionary pressure to keep these two domains together, perhaps to enable separase activity and/or provide stability) [Homo sapiens]; physiological function (separase cleaves the proteins that maintain the cohesion between sister chromatids) [Arabidopsis thaliana, Saccharomyces cerevisiae, Homo sapiens, Caenorhabditis elegans]

Blattner, A.C.; Chaurasia, S.; McKee, B.D.; Lehner, C.F. Separase is required for homolog and sister disjunction during Drosophila melanogaster male meiosis, but not for biorientation of sister centromeres (2016), PLoS Genet., 12, e1005996 .
Organisms: Drosophila melanogaster
Protein: Sse (Q9VRN6)
Function: physiological function (separase is required for homolog and sister disjunction during Drosophila melanogaster male meiosis, but not for biorientation of sister centromeres)
Names used: SSE

Monen, J.; Hattersley, N.; Muroyama, A.; Stevens, D.; Oegema, K.; Desai, A. Separase cleaves the N-tail of the CENP-A related protein CPAR-1 at the meiosis I metaphase-anaphase transition in C. elegans (2015), PLoS ONE, 10, e0125382 .
Organisms: Caenorhabditis elegans
Protein: sep-1 (G5ED39)
Natural substrates and products: CPAR-1 protein + H2O -> ? (separase cleaves the N-tail of the CENP-A related protein CPAR-1 at the meiosis I metaphase-anaphase transition)
Substrates and products: CPAR-1 protein + H2O -> ?
Function: physiological function (separase cleaves the N-tail of the CENP-A related protein CPAR-1 at the meiosis I metaphase-anaphase transition)

Haass, W.; Kleiner, H.; Mueller, M.C.; Hofmann, W.K.; Fabarius, A.; Seifarth, W. Measurement of separase proteolytic activity in single living cells by a fluorogenic flow cytometry assay (2015), PLoS ONE, 10, e0133769 .
Organisms: Homo sapiens
Protein: ESPL1 (Q14674)
Substrates and products: [Cy5-D-R-E-I-M-R]2-rhodamine-110 + H2O -> 2 [Cy5-D-R-E-I-M-R] + rhodamine-110
Function: malfunction (overexpression and deregulated proteolytic activity of Separase as frequently observed in human cancers is associated with the occurrence of supernumerary centrosomes, chromosomal missegregation and aneuploidy); physiological function (the enzyme is required for centrosome duplication and separation of sister-chromatides in anaphase of mitosis)
Source tissue: U-937 cell
Application: diagnostics (measurement of separase proteolytic activity in single living cells by a fluorogenic flow cytometry assay. The assay is used to quantify Separase proteolytic activity in leukemic cell lines and peripheral blood samples from leukemia patients)